SNR34 (SGD:S000006500)
GO-CAM causal activity model. Organism: Saccharomyces cerevisiae S288C.

Annotated activities:
- SNR34 acts in snoRNA guided rRNA pseudouridine synthesis [mutant phenotype: PMID 15923376]
- SNR34 has rRNA pseudouridylation guide activity [mutant phenotype: PMID 15923376]
Other statements:
- SNR34 (located in nucleolus) [curator inference: PMID 9160748]
- SNR34 (part of box H/ACA snoRNP complex) [physical interaction: PMID 15923376]